MNXR171870: reaction in the MetaNetX namespace

Reaction: 2 Fe(II)-[cytochrome b5] (MNXM1090125) + O2 (MNXM735438) + 4alpha-formyl-5alpha-cholest-7-en-3beta-ol (MNXM748168) = 2 Fe(III)-[cytochrome b5] (MNXM1090126) + 4alpha-carboxy-5alpha-cholest-7-en-3beta-ol (MNXM748169) + H2O (WATER)
Not balanced or not checked.
Compounds:
- Fe(II)-[cytochrome b5] (MNXM1090125; rheaG:10438)
- O2 (MNXM735438; chebi:15379), O2, charge 0, SMILES O=O
- 4alpha-formyl-5alpha-cholest-7-en-3beta-ol (MNXM748168; chebi:145942), C28H46O2, charge 0, SMILES CC(C)CCC[C@@H](C)[C@H]1CC[C@H]2C3=CC[C@H]4[C@H](C=O)[C@@H](O)CC[C@]4(C)C3CC[C@]12C
- Fe(III)-[cytochrome b5] (MNXM1090126; rheaG:10439)
- 4alpha-carboxy-5alpha-cholest-7-en-3beta-ol (MNXM748169; chebi:145943), C28H45O3, charge -1, SMILES CC(C)CCC[C@@H](C)[C@H]1CC[C@H]2C3=CC[C@H]4[C@H](C(=O)[O-])[C@@H](O)CC[C@]4(C)C3CC[C@]12C
- H2O (WATER; mnx:WATER), H2O, charge 0, SMILES [H]O[H]

The same reaction in each source database:
- Rhea 62764: 4alpha-formyl-5alpha-cholest-7-en-3beta-ol + 2 Fe(II)-[cytochrome b5] + O2 + H(+) = 4alpha-carboxy-5alpha-cholest-7-en-3beta-ol + 2 Fe(III)-[cytochrome b5] + H2O
